MNXR120535: HMOG transaminase

Reaction: (R)-4-hydroxy-4-methyl-2-oxoglutarate + an L-alpha-amino acid = 4-hydroxy-4-methyl-L-glutamic acid + a 2-oxo acid
Not balanced or not checked.
Compounds:
- (R)-4-hydroxy-4-methyl-2-oxoglutarate (MNXM2196; metacycM:CPD-11855), C6H6O6, charge -2, SMILES C[C@@](O)(CC(=O)C(=O)[O-])C(=O)[O-]
- an L-alpha-amino acid (MNXM381; chebi:59869), C2H4NO2*, charge 0, SMILES [*][C@H]([NH3+])C(=O)[O-]
- 4-hydroxy-4-methyl-L-glutamic acid (MNXM37499; chebi:194201), C6H11NO5, charge 0, SMILES CC(O)(C[C@H](N)C(=O)O)C(=O)O
- a 2-oxo acid (named as in the source reaction)
EC numbers: 2.6.1

The same reaction in each source database:
- MetaCyc RXN-16958 (HMOG transaminase): 4-hydroxy-4-methyl-2-oxoglutarate + an L-amino acid => 4-hydroxy-4-methyl-L-glutamate + a 2-oxo carboxylate
